Regulator: VEGFA (vascular endothelial growth factor A) (part 1 of 3)
Species: Homo sapiens
Database: CollecTRI2
Regulator class: candidate transcription cofactor
Content: signed links from curated resources and from text mining of abstracts (ExTRI2); counts in brackets are statements of an increase or a decrease

Activated targets (698):
- A2M: ExTRI2 (3 up, 0 down); PMID 36230937, 24988463
- AAMP: ExTRI2; PMID 26350504
- ABCA1: ExTRI2; PMID 22718316
- ABCC1: ExTRI2 (5 up, 0 down); PMID 23765166, 17649713
- ABL1: ExTRI2 (2 up, 0 down); PMID 22327338, 24129092
- ABL2: ExTRI2; PMID 23099479
- ACE: ExTRI2 (11 up, 0 down); PMID 11158990, 15964916
- ACKR3: ExTRI2 (4 up, 0 down); PMID 20380740, 26100110, 32366833
- ACTA2 (actin alpha 2, smooth muscle): ExTRI2 (5 up, 3 down); PMID 15108306, 26219981, 10329444, 26268584, 21986574, 24361885, 31634610
- ACTN4: ExTRI2; PMID 21451433
- ACVRL1: ExTRI2; PMID 30511203
- ADAM10: ExTRI2 (4 up, 0 down); PMID 29702127, 20814017
- ADAM12: ExTRI2; PMID 29191924
- ADAM15: ExTRI2 (4 up, 0 down); PMID 18381816, 16277668, 36316756
- ADAM17: ExTRI2 (5 up, 1 down); PMID 11773040, 22105359, 20110534, 18818406, 29191924, 15206946
- ADAM33: ExTRI2 (8 up, 0 down); PMID 27579513, 28056993
- ADAMTS1: ExTRI2 (10 up, 1 down); PMID 16936124, 26217013, 21411713, 18272597
- ADGRA2: ExTRI2; PMID 24730523
- ADGRL4: ExTRI2; PMID 30911439, 23871637
- ADH5: ExTRI2; PMID 16832062
- ADORA1: ExTRI2; PMID 24052001
- AGER: ExTRI2; PMID 31421026
- AGR2: ExTRI2; PMID 28481872
- AGT: ExTRI2; PMID 24759991
- AGTR1: ExTRI2; PMID 25563650
- AKR1B1: ExTRI2; PMID 22658411
- AKT1: ExTRI2 (192 up, 8 down); PMID 25162518, 20360594, 18180305, 24896346, 15882878, 12846742, 24759991, 31004117 and 195 more
- AKT2: ExTRI2; PMID 20197381
- AKT3: ExTRI2; PMID 16527273
- ALB: ExTRI2 (8 up, 4 down); PMID 8997338, 24251735, 9614120, 32259049, 26671074, 9612282, 11719296, 20359129 and 4 more
- ALCAM: ExTRI2; PMID 22940369
- ALDH1A1 (aldehyde dehydrogenase 1 family member A1): ExTRI2 (2 up, 0 down); PMID 30945361, 28179359
- ALPI: ExTRI2 (2 up, 0 down); PMID 15882878, 11227213
- ALPL: ExTRI2 (2 up, 0 down); PMID 29386057, 31193299
- ALPP: ExTRI2 (8 up, 1 down); PMID 32864112, 26986020, 26781715, 31659886, 17588334, 27492847, 25813558, 32030959 and 1 more
- ALX1: ExTRI2; PMID 31532765
- AMHR2: ExTRI2 (2 up, 0 down); PMID 27109000
- ANG: ExTRI2 (8 up, 2 down); PMID 21784979, 12810677, 12107087, 16045902, 22694909, 28545512, 27342693, 25172656 and 1 more
- ANGPT1: ExTRI2 (14 up, 5 down); PMID 11381069, 30624848, 32597006, 22596210, 27840995, 19082480, 19660197, 18497305 and 12 more
- ANGPT2: ExTRI2 (32 up, 9 down); PMID 12810677, 15003510, 20360594, 16585190, 30910640, 33987885, 28003187, 17960565 and 33 more
- ANKRD1: ExTRI2; PMID 31435635
- ANXA1: ExTRI2 (2 up, 1 down); PMID 22773844, 20061392
- ANXA2: ExTRI2 (8 up, 0 down); PMID 19536308, 20817051, 20368092, 21369704
- AP2B1: ExTRI2 (8 up, 0 down); PMID 30782069, 14704227, 11455208, 15071347
- APLN: ExTRI2 (2 up, 1 down); PMID 29945585, 30718358, 31043429
- APOL3: ExTRI2; PMID 30423477
- AQP1: ExTRI2; PMID 29321959, 22116547
- AQP4: ExTRI2 (10 up, 2 down); PMID 23805198, 22886979, 18022290, 22922737, 30267092, 21092735, 28059647, 35088218 and 5 more
- AQP9: ExTRI2; PMID 22577771
- ARF6: ExTRI2 (3 up, 0 down); PMID 33051573, 21572022
- ARHGAP4: ExTRI2; PMID 14980508
- ATF2: ExTRI2 (2 up, 0 down); PMID 23714383
- ATG5: ExTRI2; PMID 30793306
- ATM: ExTRI2; PMID 15135073
- ATOH8: ExTRI2 (2 up, 0 down); PMID 32000836
- ATP6AP2: ExTRI2; PMID 27062013
- AXL: ExTRI2 (2 up, 0 down); PMID 35004753, 27904650, 30453385
- BAD: ExTRI2; PMID 18640270
- BCAR1: ExTRI2; PMID 30232381, 16685275
- BCL2 (BCL2 apoptosis regulator): ExTRI2, GOA (65 up, 8 down); PMID 25961846, 11877669, 16584583, 19495772, 25572464, 23335846, 10544009, 10859480 and 51 more
- BCL2A1: ExTRI2; PMID 9391074
- BCL2L1: ExTRI2 (4 up, 1 down); PMID 16277841, 18789891, 17784864, 17904528
- BCL6B: ExTRI2 (6 up, 0 down); PMID 37078291, 23515950
- BDNF: ExTRI2 (8 up, 2 down); PMID 35394215, 34068807, 36453413, 20007475, 29386650, 19703519, 28823954
- BECN1: ExTRI2 (6 up, 1 down); PMID 30793306, 26116774, 32879883, 32360415, 26566625
- BEST1: ExTRI2; PMID 37088729
- BGLAP (bone gamma-carboxyglutamate protein): ExTRI2 (9 up, 0 down); PMID 16322239, 21040465, 27003241, 26125893, 20497064, 26986020, 18776714, 34970353 and 1 more
- BGN: ExTRI2; PMID 28834088
- BIRC5: ExTRI2 (3 up, 0 down); PMID 31004117, 12937134, 26208097, 25204429
- BIRC7 (baculoviral IAP repeat containing 7): ExTRI2 (2 up, 0 down); PMID 20717925
- BMI1: ExTRI2 (4 up, 1 down); PMID 28179359, 25818291, 22777769, 26866938
- BMP2 (bone morphogenetic protein 2): ExTRI2 (6 up, 3 down); PMID 19754224, 18787186, 29716948, 21443590, 36293527, 25759071, 26451370
- BMP6: ExTRI2; PMID 29399103
- BMP7: ExTRI2 (3 up, 0 down); PMID 21986574, 25843672, 20581855, 19180920
- BMX: ExTRI2 (3 up, 0 down); PMID 15207703, 20864667
- BRAF: ExTRI2 (2 up, 0 down); PMID 33582932, 35029901, 21873429
- C5: ExTRI2; PMID 30765465
- CA2: ExTRI2 (2 up, 0 down); PMID 31847904, 34571926, 22222493
- CA4: ExTRI2; PMID 32059772
- CA9: ExTRI2 (3 up, 1 down); PMID 24821582, 21761968, 26762407, 24973996
- CACNA1G: ExTRI2; PMID 34571926
- CACNA1H: ExTRI2; PMID 34571926
- CACNA1I: ExTRI2; PMID 34571926
- CALB1: ExTRI2; PMID 24880751
- CAMK2G: ExTRI2; PMID 31748680
- CAMKK2: ExTRI2 (2 up, 0 down); PMID 22222493, 20129920
- CAPN2: ExTRI2 (4 up, 0 down); PMID 16484616, 16816119, 19857102
- CARM1: ExTRI2 (2 up, 0 down); PMID 33822264
- CAT: ExTRI2 (3 up, 0 down); PMID 21276205, 29100366
- CAV1 (caveolin 1): ExTRI2 (19 up, 7 down); PMID 10336480, 19067793, 20720263, 15220937, 27587274, 19284967, 22983702, 24523141 and 12 more
- CAV2: ExTRI2 (4 up, 0 down); PMID 24523141, 21193965, 25005771
- CBS: ExTRI2; PMID 28398541
- CCDC7: ExTRI2; PMID 32669853
- CCDC88A: ExTRI2; PMID 35493459
- CCL2: ExTRI2 (15 up, 1 down); PMID 26395122, 14500291, 15579431, 19164801, 31883121, 19067736, 15466270, 14660742 and 4 more
- CCL20: ExTRI2; PMID 30592496
- CCL3: ExTRI2 (2 up, 0 down); PMID 15144865, 19329882
- CCN2: ExTRI2 (17 up, 6 down); PMID 16432171, 17724216, 27531356, 18835464, 21986574, 25819453, 12392758, 15703462 and 12 more
- CCNA2: ExTRI2 (3 up, 0 down); PMID 21257919, 12909331, 15351862
- CCNB1: ExTRI2; PMID 25912305
- CCND1 (cyclin D1): ExTRI2 (25 up, 3 down); PMID 16899623, 26851788, 26518240, 28572685, 12554697, 9756915, 15351862, 22927341 and 18 more
- CCNE1: ExTRI2; PMID 37245256
- CCNL2: ExTRI2 (2 up, 0 down); PMID 25109823, 26455771
- CCR3: ExTRI2; PMID 35563626
- CCR5: ExTRI2; PMID 30644609
- CD151: ExTRI2; PMID 28473332
- CD1B: ExTRI2; PMID 12920240
- CD274: ExTRI2 (12 up, 2 down); PMID 30456891, 34044017, 34673569, 37433897, 34333838, 37068331, 33115942, 37611839 and 5 more
- CD34: ExTRI2 (10 up, 0 down); PMID 27328426, 15488701, 9832561, 22835519, 25446852, 9516126, 24521871, 28340100 and 2 more
- CD55: ExTRI2 (20 up, 0 down); PMID 16980307, 12445304, 11212152, 11832343, 15284224, 11139317
- CD69: ExTRI2 (4 up, 0 down); PMID 35645670, 34849133
- CDC25C: ExTRI2; PMID 15827888
- CDC42: ExTRI2 (8 up, 0 down); PMID 22328776, 18562481, 23982687, 14724572, 29971782, 21036919, 26659946, 23029280 and 1 more
- CDC6: ExTRI2 (2 up, 0 down); PMID 35236105
- CDH12: ExTRI2; PMID 35949600
- CDH2: ExTRI2 (5 up, 0 down); PMID 30945361, 23632977, 37435016, 33791023, 23559636, 23469949, 20006606
- CDH5: ExTRI2 (52 up, 13 down); PMID 12820432, 15708125, 23206462, 22167188, 30503342, 25746323, 35955686, 22699486 and 54 more
- CDK1: ExTRI2; PMID 25912305, 34870494
- CDK2: ExTRI2 (3 up, 0 down); PMID 21975820, 37245256, 26924430
- CDK20: ExTRI2; PMID 10594781
- CDK4: ExTRI2 (4 up, 0 down); PMID 26924430, 25135429, 21975820, 37245256
- CDK7: ExTRI2; PMID 31752390
- CEACAM1 (CEA cell adhesion molecule 1): ExTRI2 (3 up, 0 down); PMID 11082271, 31389127, 17310502
- CEBPA: ExTRI2; PMID 26588326
- CFH: ExTRI2; PMID 27918307
- CFL1: ExTRI2; PMID 26036972, 26857814
- CFLAR: ExTRI2; PMID 15184502, 12861043
- CHAT: ExTRI2 (3 up, 1 down); PMID 21389676, 28163215, 21771586, 30050409, 23249422
- CKAP2 (cytoskeleton associated protein 2): ExTRI2 (2 up, 0 down); PMID 34216644
- CLIC4: ExTRI2; PMID 16239224
- COL18A1: ExTRI2 (4 up, 1 down); PMID 27342693, 30892485, 12670875, 34849139, 14585835
- COL1A1: ExTRI2 (5 up, 0 down); PMID 28011198, 23017019, 25048464, 26219981
- COL1A2: ExTRI2 (2 up, 0 down); PMID 25753222
- CORO1B: ExTRI2; PMID 27592029
- CPOX (coproporphyrinogen oxidase): ExTRI2 (6 up, 0 down); PMID 25107896, 20582486
- CREB1: ExTRI2 (9 up, 0 down); PMID 22610792, 20067582, 20497126, 28581513, 20032081, 19357264, 20715116, 24349326
- CREBBP: ExTRI2; PMID 16980307
- CRIM1: ExTRI2 (4 up, 0 down); PMID 25086356, 25956066
- CRK (CRK proto-oncogene, adaptor protein): ExTRI2; PMID 11278553
- CRYAB: ExTRI2 (2 up, 1 down); PMID 21984182, 23395094
- CS: ExTRI2 (2 up, 0 down); PMID 15135073, 35261623, 31487223
- CSF1: ExTRI2; PMID 29174801, 29212030
- CSF3 (colony stimulating factor 3): ExTRI2 (3 up, 0 down); PMID 24510304, 9973224, 28243353, 37554292
- CSK (C-terminal Src kinase): ExTRI2; PMID 22689825
- CSN3: ExTRI2 (2 up, 0 down); PMID 11312104
- CTH: ExTRI2 (3 up, 0 down); PMID 28550177, 34573121
- CTLA4: ExTRI2; PMID 32647635
- CTNNB1: ExTRI2 (16 up, 7 down); PMID 27793890, 23533248, 24692673, 22699486, 26851788, 25977369, 29165402, 33986854 and 17 more
- CTNND1: ExTRI2; PMID 9625748, 26846344
- CTSD: ExTRI2; PMID 34182589
- CTSL: ExTRI2 (5 up, 0 down); PMID 17574778
- CTTN: ExTRI2; PMID 22898603
- CXCL1 (C-X-C motif chemokine ligand 1): ExTRI2 (16 up, 0 down); PMID 27665197, 23665907, 19176759, 17942898, 28455419, 18283335, 15958549, 19285048
- CXCL10: ExTRI2 (10 up, 2 down); PMID 16493069, 11890674, 25361735, 14660742, 16689662
- CXCL12: ExTRI2 (20 up, 2 down); PMID 15967572, 26939868, 28686658, 27696713, 23533599, 31634610, 21821866, 22376154 and 13 more
- CXCL14: ExTRI2; PMID 25892230
- CXCL17: ExTRI2; PMID 16989774
- CXCL8: ExTRI2 (27 up, 4 down); PMID 11784713, 11280784, 20039880, 25919965, 16288024, 32685389, 15498828, 14660742 and 16 more
- CXCL9: ExTRI2; PMID 22237831
- CXCR4: ExTRI2 (40 up, 2 down); PMID 15967572, 12499259, 18599607, 16528367, 12791666, 26242891, 20196768, 15695388 and 27 more
- CYBA: ExTRI2; PMID 23375814
- CYBB: ExTRI2; PMID 26878779
- CYP11A1: ExTRI2; PMID 37245256
- CYP11B2 (cytochrome P450 family 11 subfamily B member 2): ExTRI2 (3 up, 0 down); PMID 26105281, 23460276
- CYP19A1: ExTRI2 (3 up, 0 down); PMID 37882882, 29474975, 29701941
- CYP2C8: ExTRI2; PMID 18787075
- CYP2C9: ExTRI2 (2 up, 0 down); PMID 18787075
- CYP4A11: ExTRI2; PMID 24403517
- DAB1: ExTRI2; PMID 23916658
- DAB2: ExTRI2; PMID 31868265
- DCSTAMP: ExTRI2; PMID 33632010
- DDAH1: ExTRI2; PMID 28741166
- DDIT3: ExTRI2 (2 up, 2 down); PMID 30091538, 16942595, 14980508
- DDIT4: ExTRI2 (3 up, 0 down); PMID 21192293, 19424601
- DDR2: ExTRI2; PMID 22009181
- DDX4: ExTRI2; PMID 26727223
- DERL1: ExTRI2; PMID 16914117
- DES (desmin): ExTRI2 (2 up, 1 down); PMID 15108306, 19349367, 21451433
- DIABLO: ExTRI2; PMID 22670172
- DLC1 (DLC1 Rho GTPase activating protein): ExTRI2; PMID 31964713
- DLL1: ExTRI2; PMID 25734817
- DLL4: ExTRI2, GOA, SIGNOR (52 up, 2 down); PMID 22426001, 12482957, 21795478, 23830865, 28147322, 30448061, 17296940, 23394931 and 35 more
- DLX5: ExTRI2; PMID 23017019
- DMP1: ExTRI2; PMID 30735719
- DPYSL3: ExTRI2 (4 up, 0 down); PMID 26934554
- DSPP: ExTRI2 (3 up, 0 down); PMID 25369078, 26986020
- DUSP1: ExTRI2 (13 up, 0 down); PMID 18003751, 19741200, 19020052, 20671228
- DUSP5: ExTRI2 (2 up, 0 down); PMID 19741200
- E2F1: ExTRI2 (3 up, 0 down); PMID 18546269, 27708244, 12554697
- E2F2: ExTRI2; PMID 12554697
- E2F3: ExTRI2 (2 up, 0 down); PMID 24850841, 12554697
- EDIL3: ExTRI2 (3 up, 0 down); PMID 15964546, 19292890
- EDN1: ExTRI2 (21 up, 8 down); PMID 24607779, 10950122, 24231447, 17469009, 15621731, 21174590, 23533599, 27559424 and 7 more
- EDN2: ExTRI2; PMID 22788671, 27482904
- EFNA1: ExTRI2; PMID 12496364, 18997097
- EFNB1: ExTRI2; PMID 23794239
- EFNB2: ExTRI2, GOA (9 up, 1 down); PMID 16951162, 16357318, 19218547, 18836096, 19797707, 15851594, 16114069, 23394931
- EGF: ExTRI2 (2 up, 1 down); PMID 28243353, 19139726, 25210890
- EGFL6: ExTRI2; PMID 32393810
- EGFR: ExTRI2 (12 up, 0 down); PMID 15790460, 32485834, 29061808, 25551444, 37936097, 25912305, 17636117, 30155986
- EGR1: ExTRI2 (9 up, 0 down); PMID 36246978, 11595463, 10961876, 12427750, 11149911
- EGR3: ExTRI2 (6 up, 0 down); PMID 14525795, 19965691, 18059339
- EIF2AK3: ExTRI2 (5 up, 0 down); PMID 27570478, 32680529, 37295713, 26315480
- ELN: ExTRI2; PMID 30113440
- ENHO: ExTRI2; PMID 26490387
- ENPEP: ExTRI2; PMID 15048132
- ENPP2: ExTRI2 (3 up, 0 down); PMID 20197381, 18337445
- EPAS1: ExTRI2; PMID 23843451, 19139726, 20544853
- EPB42: ExTRI2; PMID 15351862
- EPCAM: ExTRI2 (2 up, 0 down); PMID 32655229, 26866938
- EPHA2: ExTRI2 (7 up, 0 down); PMID 24458982, 29948146, 25613580, 12496364
- EPHA8: ExTRI2; PMID 21132400
- EPHB1: ExTRI2 (6 up, 0 down); PMID 26077346, 27685329, 21801813, 24200956, 22580375, 27513332
- EPHB2: ExTRI2 (5 up, 0 down); PMID 27199113, 11227213, 20346928, 31450226, 30316329
- EPO: ExTRI2 (15 up, 10 down); PMID 16799557, 29386650, 22230249, 23533599, 30545903, 25385849, 23900000, 23449716 and 9 more
- EPOR: ExTRI2 (4 up, 0 down); PMID 24630601, 16699298
- ERCC6: ExTRI2; PMID 12271463
- ERG: ExTRI2 (2 up, 0 down); PMID 18681864, 20432469
- ERN1: ExTRI2 (2 up, 0 down); PMID 30793306
- ERN2: ExTRI2; PMID 30793306
- ERO1A: ExTRI2; PMID 33751828
- ESAM: ExTRI2 (2 up, 0 down); PMID 19219548, 22957687
- ESM1: ExTRI2 (14 up, 0 down); PMID 16956626, 23243026, 25057127, 31346373, 30144067, 18614759, 17362927, 16168566 and 1 more
- ETS1: ExTRI2 (15 up, 2 down); PMID 15003510, 14525946, 14534780, 10865839, 9157999, 10949659, 12637990, 10554042 and 8 more
- ETV1 (ETS variant transcription factor 1): ExTRI2; PMID 20432469
- ETV2: ExTRI2 (6 up, 0 down); PMID 26396195, 23185546, 21911838, 28912455
- EXOC3L2: ExTRI2; PMID 21566143
- EZH2: ExTRI2 (5 up, 1 down); PMID 24850841, 31757187, 20708159, 36479622, 25633838
- F2: ExTRI2 (4 up, 0 down); PMID 17934112, 14667977, 21086498
- F3: ExTRI2 (23 up, 0 down); PMID 11058594, 12925953, 23409769, 9495249, 8663424, 12427750, 20414463, 2258694 and 7 more
- F8: ExTRI2 (6 up, 1 down); PMID 12689655, 14683529
- FABP4: ExTRI2 (13 up, 1 down); PMID 19625659, 29933613, 24939870, 23391391, 24802082, 28993705, 30575815, 36622635 and 4 more
- FBLN7: ExTRI2; PMID 30924128
- FBXW7: ExTRI2; PMID 36991467
- FGF14 (fibroblast growth factor 14): ExTRI2; PMID 12062186
- FGF2: ExTRI2 (16 up, 7 down); PMID 32044668, 15755557, 16099332, 27357248, 20646480, 18656635, 26721447, 20167562 and 17 more
- FGF5: ExTRI2; PMID 27357248
- FGFR1: ExTRI2 (2 up, 1 down); PMID 12388152, 21283904, 28736761
- FLI1: ExTRI2; PMID 20432469
- FLRT3: ExTRI2; PMID 30930791
- FLT1: ExTRI2 (126 up, 13 down); PMID 19734078, 10505689, 21475817, 10748050, 25329693, 16432214, 16152587, 11821955 and 181 more
- FLT4: ExTRI2 (20 up, 2 down); PMID 16687456, 17597103, 32382040, 27074165, 33933809, 19233265, 11867607, 14507895 and 20 more
- FN1: ExTRI2 (26 up, 2 down); PMID 27808086, 26395122, 23269647, 9194496, 22808199, 28011198, 9201618, 24335179 and 15 more
- FOS: ExTRI2 (12 up, 0 down); PMID 11023281, 11834522, 10187776, 25572464, 11054395, 10585578, 11571649, 14741347 and 2 more
- FOSB: ExTRI2 (2 up, 0 down); PMID 14741347
- FOXF1: ExTRI2; PMID 24047149, 32240596
- FOXO1: ExTRI2 (2 up, 1 down); PMID 25956888, 18640270, 22922960, 22468883, 30232381, 33219203
- FOXP3: ExTRI2; PMID 24130073
- FRS2: ExTRI2 (2 up, 0 down); PMID 12154000
- FSCN1 (fascin actin-bundling protein 1): ExTRI2; PMID 29371698
- FST: ExTRI2; PMID 26542886, 25157274
- FUNDC1: ExTRI2; PMID 33972548
- GAS1 (growth arrest specific 1): ExTRI2 (5 up, 0 down); PMID 15070677
- GATA2 (GATA binding protein 2): ExTRI2; PMID 23892628
- GDE1: ExTRI2; PMID 21885851, 35119030
- GFAP: ExTRI2 (4 up, 0 down); PMID 15755557, 26603138, 27372644
- GHR: ExTRI2; PMID 33268090
- GJA1: ExTRI2 (19 up, 2 down); PMID 11934834, 22519405, 16037569, 37295713, 37573608, 34935228, 29065929, 12566216 and 6 more
- GLI1: ExTRI2; PMID 37784955
- GP2: ExTRI2; PMID 37064874
- GPHA2: ExTRI2; PMID 9391074
- GPIHBP1: ExTRI2 (4 up, 0 down); PMID 26586663
- GPLD1: ExTRI2 (3 up, 0 down); PMID 8804365, 14704231
- GPNMB: ExTRI2; PMID 28198165
- GPX1: ExTRI2; PMID 29100366
- GRB10 (growth factor receptor bound protein 10): ExTRI2 (3 up, 0 down); PMID 11494124, 15060076
- GRIA2: ExTRI2 (8 up, 0 down); PMID 19185395, 20084835, 28214854, 30883902, 24155688
- GRIN1: ExTRI2; PMID 35083936
- GRIN2B: ExTRI2; PMID 23916658
- GRK5: ExTRI2; PMID 20443868
- GSK3B: ExTRI2 (4 up, 1 down); PMID 18640270, 26805761, 19369241, 25086206, 26555156
- GZMB: ExTRI2; PMID 19480853
- HBEGF: ExTRI2 (7 up, 1 down); PMID 29191924, 9468491, 28187520, 29879188, 19914243, 23443317, 28243353
- HDAC1: ExTRI2 (2 up, 0 down); PMID 37316684, 37386287
- HDAC5: ExTRI2; PMID 20497126
- HDGF (heparin binding growth factor): ExTRI2; PMID 18478933
- HES1: ExTRI2, GOA (4 up, 1 down); PMID 28420872, 25734817, 36786352, 17158336, 25637797, 31839061
- HES6: ExTRI2; PMID 25734817
- HEY1: ExTRI2; PMID 15220937, 25734817
- HEY2: ExTRI2 (5 up, 0 down); PMID 23161900, 18545664, 25734817
- HEYL: ExTRI2; PMID 19407245
- HGF: ExTRI2 (13 up, 0 down); PMID 28187520, 24687604, 18384904, 27036872, 19759338, 28243353, 15532795, 32197638 and 5 more
- HIF1A: ExTRI2 (47 up, 9 down); PMID 23364970, 18305118, 35355718, 26980697, 36246978, 27731397, 14739103, 34206393 and 46 more
- HINT1: ExTRI2; PMID 33671384
- HK1: ExTRI2; PMID 34424263
- HLX: ExTRI2 (2 up, 0 down); PMID 21224470, 28536097
- HMGB1: ExTRI2 (2 up, 0 down); PMID 36479843, 29477834
- HMOX1: ExTRI2 (17 up, 0 down); PMID 24940620, 27388959, 17264168, 15661856, 14525760, 16910763, 26392042, 18195184 and 6 more
- HOMER1 (homer scaffold protein 1): ExTRI2 (4 up, 0 down); PMID 22445886
- HOXC10: ExTRI2; PMID 35730500
- HPSE: ExTRI2 (3 up, 1 down); PMID 21624769, 25503134, 15109255, 18234958, 16041398
- HRH4: ExTRI2; PMID 16808994
- HSD3B1: ExTRI2; PMID 37245256
- HSP90AA1: ExTRI2 (4 up, 0 down); PMID 11895790, 22222493
- HSPA4: ExTRI2; PMID 31842899
- HSPA5: ExTRI2 (8 up, 0 down); PMID 31037902, 30793306, 20178102, 30828041
- HSPB1: ExTRI2 (2 up, 0 down); PMID 37841933, 31037899, 35842773
- HSPB2: ExTRI2; PMID 20497126
- HYOU1: ExTRI2 (2 up, 0 down); PMID 29098793, 29997385
- ICAM1: ExTRI2 (54 up, 5 down); PMID 10393052, 10787417, 15637298, 11839570, 11108718, 11557733, 31883121, 15020646 and 30 more
- ICAM2: ExTRI2; PMID 36809184
- ICAM5: ExTRI2; PMID 36809184
- ID1: ExTRI2 (8 up, 0 down); PMID 15494533, 21880603, 21288647, 19701608, 22139302, 32918705, 30080721, 15370294
- ID2: ExTRI2; PMID 19260835
- ID3 (inhibitor of DNA binding 3): ExTRI2 (2 up, 0 down); PMID 16926250, 15494533
- IDO1 (indoleamine 2,3-dioxygenase 1): ExTRI2 (3 up, 0 down); PMID 24141959, 31355138
- IFITM1: ExTRI2 (2 up, 0 down); PMID 29484376
- IGF1: ExTRI2 (3 up, 0 down); PMID 16159803, 19139726, 29716948, 36440014
- IGF2: ExTRI2 (3 up, 1 down); PMID 22571677, 15790460, 19759338
- IGFBP5: ExTRI2; PMID 22571677, 31886201
- IGFBP7: ExTRI2; PMID 24737780
- IGHE: ExTRI2; PMID 21252618
- IGKV3D-25: ExTRI2; PMID 20508204
- IGKV4-1: ExTRI2; PMID 8686754
- IHH: ExTRI2; PMID 25977369
- IL10: ExTRI2 (5 up, 3 down); PMID 27808086, 16134000, 26116774, 15013367, 26151046, 19249018, 25076849, 15034080
- IL1B: ExTRI2 (11 up, 3 down); PMID 24510304, 26116774, 35394215, 14991903, 26912740, 17216676, 26289408, 36546420 and 5 more
- IL3RA: ExTRI2 (2 up, 0 down); PMID 21239704, 33086871
- IL6: ExTRI2 (34 up, 5 down); PMID 27808086, 21409599, 11453645, 16134000, 23268960, 11740808, 11753617, 14991903 and 28 more
- ILK: ExTRI2 (2 up, 0 down); PMID 24906011, 14749128
- INS: ExTRI2 (2 up, 0 down); PMID 16630561, 23974922
- IQGAP1: ExTRI2 (2 up, 0 down); PMID 17460084, 30232381, 28685787, 21740309
- ITGA2B: ExTRI2; PMID 25715026
- ITGA5: ExTRI2 (4 up, 0 down); PMID 19706683, 33081836, 12844402, 36999964
- ITGAM: ExTRI2 (3 up, 1 down); PMID 35645670, 37240226, 16129031
- ITGAV: ExTRI2 (4 up, 0 down); PMID 10478656, 15135073, 15788755, 11935158, 30977010
- ITGB1: ExTRI2 (3 up, 0 down); PMID 15135073, 14968118, 35352255
- ITGB2: ExTRI2; PMID 10363158
